Increase, Oxidative DNA damage leads to Increase, Oocyte apoptosis
Key event relationship 2592, AOP-Wiki
Upstream event: Increase, Oxidative DNA damage
Downstream event: Increase, Oocyte apoptosis

Part of:
- Deposition of energy leading to population decline via DNA oxidation and oocyte apoptosis (AOP 311)